Reaction: H(+) (MNXM1) [side 1] + ADP (MNXM40333) [side 1] + clindamycin (MNXM726190) [side 2] + phosphate (MNXM9) [side 1] = ATP (MNXM3) [side 1] + clindamycin (MNXM726190) [side 1] + H2O (WATER) [side 1]
Mass and charge balanced. Transport between compartments.
Compounds:
- H(+) (MNXM1; mnx:PROTON), H, charge 1, SMILES [H+]
- ADP (MNXM40333; chebi:456216), C10H12N5O10P2, charge -3, SMILES NC1=NC=NC2=C1N=CN2[C@@H]1O[C@H](COP(=O)([O-])OP(=O)([O-])[O-])[C@@H](O)[C@H]1O
- clindamycin (MNXM726190; chebi:3745), C18H33ClN2O5S, charge 0, SMILES CCC[C@@H]1C[C@@H](C(=O)NC(C(C)Cl)[C@H]2O[C@H](SC)[C@H](O)[C@@H](O)[C@H]2O)N(C)C1
- phosphate (MNXM9; chebi:43474), HO4P, charge -2, SMILES [H]OP(=O)([O-])[O-]
- ATP (MNXM3; chebi:30616), C10H12N5O13P3, charge -4, SMILES NC1=NC=NC2=C1N=CN2[C@@H]1O[C@H](COP(=O)([O-])OP(=O)([O-])OP(=O)([O-])[O-])[C@@H](O)[C@H]1O
- H2O (WATER; mnx:WATER), H2O, charge 0, SMILES [H]O[H]

The same reaction in each source database:
- ModelSEED: H2O [inside] + ATP [inside] + Clindamycin [inside] = ADP [inside] + Phosphate [inside] + H+ [inside] + Clindamycin [outside]

Names: xenobiotic-transporting ATPase; 3.6.3.44-RXN.ce.metaexp.CPD-13892_CPD-13892; ATP phosphohydrolase (steroid-exporting); ATP phosphohydrolase (xenobiotic-exporting); MDR protein; P-glycoprotein; PDR protein; multidrug-resistance protein; pleiotropic-drug-resistance protein; steroid-transporting ATPase
EC numbers: 3.6.3.44 (Transferred entry: 7.6.2.2)
Source identifiers: ModelSEED rxn18777
MetaNetX MNXR175080
